sirohydrochlorin ferrochelatase
Rhea reaction RHEA:24360

Enzyme classification: EC 4.99.1.4, sirohydrochlorin ferrochelatase
Equation: siroheme + 2 H(+) = sirohydrochlorin + Fe(2+)
Left side:
- siroheme [siroheme(8−)]: CHEBI:60052; formula C42H36FeN4O16, charge -8; SMILES C[C@@]1(CC(=O)[O-])C2=CC3=[N+]4C(=Cc5c(CCC(=O)[O-])c(CC(=O)[O-])c6n5[Fe-2]45N2C(=CC2=[N+]5C(=C6)[C@@H](CCC(=O)[O-])[C@]2(C)CC(=O)[O-])[C@H]1CCC(=O)[O-])C(CCC(=O)[O-])=C3CC(=O)[O-]
- 2 x H(+) [hydron]: CHEBI:15378; formula H, charge 1; SMILES [H+]
Right side:
- sirohydrochlorin [sirohydrochlorin(8−)]: CHEBI:58351; formula C42H38N4O16, charge -8; SMILES C[C@@]1(CC(=O)[O-])c2cc3[nH]c(cc4nc(cc5[nH]c(cc(n2)[C@H]1CCC(=O)[O-])[C@@](C)(CC(=O)[O-])[C@@H]5CCC(=O)[O-])C(CC(=O)[O-])=C4CCC(=O)[O-])c(CCC(=O)[O-])c3CC(=O)[O-]
- Fe(2+) [iron(2+)]: CHEBI:29033; formula Fe, charge 2; SMILES [Fe+2]
Reaction SMILES (left to right): C[C@@]1(CC(=O)[O-])C2=[N+]3/C(=C\C4=C(CC(=O)[O-])C(CCC(=O)[O-])=C5C=C6C(CCC(=O)[O-])=C(CC(=O)[O-])C7=[N+]6[Fe-2]3(N54)N3/C(=C\2)[C@@H](CCC(=O)[O-])[C@](C)(CC(=O)[O-])/C3=C/7)[C@H]1CCC(=O)[O-].[H+].[H+]>>C[C@@]1(CC(=O)[O-])/C2=C/C3=C(CC(=O)[O-])C(CCC(=O)[O-])=C(/C=C4\N=C(/C=C5\N/C(=C\C(=N2)[C@H]1CCC(=O)[O-])[C@@](C)(CC(=O)[O-])[C@@H]5CCC(=O)[O-])C(CC(=O)[O-])=C4CCC(=O)[O-])N3.[Fe+2]
Status: approved, chemically balanced.
Gene Ontology function: GO:0051266 sirohydrochlorin ferrochelatase activity
Cross-references: EcoCyc SIROHEME-FERROCHELAT-RXN; MetaCyc SIROHEME-FERROCHELAT-RXN; KEGG R02864

Enzymes curated in Swiss-Prot (149 proteins, 135 organisms):
- Escherichia coli (strain K12): cysG, Siroheme synthase (P0AEA8; experimental; PMID:8243665, PMID:9461500)
- Nitratidesulfovibrio vulgaris (strain ATCC 29579 / DSM 644 / CCUG 34227 / NCIMB 8303 / VKM B-1760 / Hildenborough) (Desulfovibrio vulgaris): cbiKc, Sirohydrochlorin cobaltochelatase CbiKC (Q72CB8; experimental; PMID:18457416); cbiKp, Sirohydrochlorin cobaltochelatase CbiKP (Q72EC8; experimental; PMID:18457416)
- Saccharomyces cerevisiae (strain ATCC 204508 / S288c) (Baker's yeast): MET8, Siroheme biosynthesis protein MET8 (P15807; physiological direction left-to-right; experimental; PMID:11980703)
- Salmonella typhimurium (strain LT2 / SGSC1412 / ATCC 700720): cysG, Siroheme synthase (P25924; experimental; PMID:14595395)
- Acinetobacter baylyi (strain ATCC 33305 / BD413 / ADP1): cysG, Siroheme synthase (Q6F8G6; by sequence model)
- Actinobacillus pleuropneumoniae serotype 3 (strain JL03): cysG, Siroheme synthase (B0BTC2; by sequence model)
- Actinobacillus pleuropneumoniae serotype 7 (strain AP76): cysG, Siroheme synthase (B3GZA0; by sequence model)
- Actinobacillus succinogenes (strain ATCC 55618 / DSM 22257 / CCUG 43843 / 130Z): cysG, Siroheme synthase (A6VPZ6; by sequence model)
- Aeromonas hydrophila subsp. hydrophila (strain ATCC 7966 / DSM 30187 / BCRC 13018 / CCUG 14551 / JCM 1027 / KCTC 2358 / NCIMB 9240 / NCTC 8049): cysG1, Siroheme synthase 1 (A0KLD7; by sequence model); cysG2, Siroheme synthase 2 (A0KP37; by sequence model); cysG3, Siroheme synthase 3 (A0KQJ4; by sequence model)
- Aeromonas salmonicida (strain A449): cysG1, Siroheme synthase 1 (A4SHL4; by sequence model); cysG2, Siroheme synthase 2 (A4SRH0; by sequence model)
- Alcanivorax borkumensis (strain ATCC 700651 / DSM 11573 / NCIMB 13689 / SK2): cysG, Siroheme synthase (Q0VQ05; by sequence model)
- Alkalilimnicola ehrlichii (strain ATCC BAA-1101 / DSM 17681 / MLHE-1): cysG, Siroheme synthase (Q0A812; by sequence model)
- Arabidopsis thaliana (Mouse-ear cress): SIRB, Sirohydrochlorin ferrochelatase, chloroplastic (Q84JH7; physiological direction right-to-left; curator inference; PMID:15545265)
- Azotobacter vinelandii (strain DJ / ATCC BAA-1303): cysG, Siroheme synthase (C1DKY7; by sequence model)
- Bacillus subtilis (strain 168): sirB, Sirohydrochlorin ferrochelatase (O34632)
- Baumannia cicadellinicola subsp. Homalodisca coagulata: cysG, Siroheme synthase (Q1LTP4; by sequence model)
- Blochmanniella floridana: cysG, Siroheme synthase (Q7VQG9; by sequence model)
- Blochmanniella pennsylvanica (strain BPEN): cysG, Siroheme synthase (Q493N1; by sequence model)
- Bordetella avium (strain 197N): cysG, Siroheme synthase (Q2KWB0; by sequence model)
- Bordetella bronchiseptica (strain ATCC BAA-588 / NCTC 13252 / RB50) (Alcaligenes bronchisepticus): cysG, Siroheme synthase (Q7WMM4; by sequence model)
- Bordetella parapertussis (strain 12822 / ATCC BAA-587 / NCTC 13253): cysG, Siroheme synthase (Q7WB57; by sequence model)
- Bordetella pertussis (strain Tohama I / ATCC BAA-589 / NCTC 13251): cysG, Siroheme synthase (Q7VZ77; by sequence model)
- Bordetella petrii (strain ATCC BAA-461 / DSM 12804 / CCUG 43448 / CIP 107267 / Se-1111R): cysG, Siroheme synthase (A9HZV6; by sequence model)
- Buchnera aphidicola subsp. Acyrthosiphon pisum (strain APS) (Acyrthosiphon pisum symbiotic bacterium): cysG, Siroheme synthase (P57500; by sequence model)
- Chromobacterium violaceum (strain ATCC 12472 / DSM 30191 / JCM 1249 / CCUG 213 / NBRC 12614 / NCIMB 9131 / NCTC 9757 / MK): cysG, Siroheme synthase (Q7NZV7; by sequence model)
- Citrobacter koseri (strain ATCC BAA-895 / CDC 4225-83 / SGSC4696): cysG, Siroheme synthase (A8AQS4; by sequence model)
- Cronobacter sakazakii (strain ATCC BAA-894) (Enterobacter sakazakii): cysG1, Siroheme synthase 1 (A7MJ67; by sequence model); cysG2, Siroheme synthase 2 (A7MKK9; by sequence model)
- Ectopseudomonas mendocina (strain ymp) (Pseudomonas mendocina): cysG, Siroheme synthase (A4XUX3; by sequence model)
- Edwardsiella ictaluri (strain 93-146): cysG, Siroheme synthase (C5BGP8; by sequence model)
- Enterobacter sp. (strain 638): cysG, Siroheme synthase (A4WFH1; by sequence model)
- Escherichia coli (strain 55989 / EAEC): cysG, Siroheme synthase (B7L4P2; by sequence model)
- Escherichia coli (strain ATCC 8739 / DSM 1576 / NBRC 3972 / NCIMB 8545 / WDCM 00012 / Crooks): cysG, Siroheme synthase (B1IP96; by sequence model)
- Escherichia coli (strain K12 / DH10B): cysG, Siroheme synthase (B1X716; by sequence model)
- Escherichia coli (strain K12 / MC4100 / BW2952): cysG, Siroheme synthase (C4ZUM4; by sequence model)
- Escherichia coli (strain SE11): cysG, Siroheme synthase (B6I2S7; by sequence model)
- Escherichia coli (strain SMS-3-5 / SECEC): cysG, Siroheme synthase (B1LHG9; by sequence model)
- Escherichia coli (strain UTI89 / UPEC): cysG, Siroheme synthase (Q1R5R3; by sequence model)
- Escherichia coli O127:H6 (strain E2348/69 / EPEC): cysG, Siroheme synthase (B7UK79; by sequence model)
- Escherichia coli O139:H28 (strain E24377A / ETEC): cysG, Siroheme synthase (A7ZSP4; by sequence model)
- Escherichia coli O157:H7: cysG, Siroheme synthase (P0AEA9; by sequence model)
- Escherichia coli O157:H7 (strain EC4115 / EHEC): cysG, Siroheme synthase (B5YTS6; by sequence model)
- Escherichia coli O17:K52:H18 (strain UMN026 / ExPEC): cysG, Siroheme synthase (B7NDX8; by sequence model)
- Escherichia coli O1:K1 / APEC: cysG, Siroheme synthase (A1AGQ2; by sequence model)
- Escherichia coli O45:K1 (strain S88 / ExPEC): cysG, Siroheme synthase (B7MCY5; by sequence model)
- Escherichia coli O6:H1 (strain CFT073 / ATCC 700928 / UPEC): cysG, Siroheme synthase (Q8FCW8; by sequence model)
- Escherichia coli O6:K15:H31 (strain 536 / UPEC): cysG, Siroheme synthase (Q0TC92; by sequence model)
- Escherichia coli O7:K1 (strain IAI39 / ExPEC): cysG, Siroheme synthase (B7NMD7; by sequence model)
- Escherichia coli O8 (strain IAI1): cysG, Siroheme synthase (B7M1S1; by sequence model)
- Escherichia coli O81 (strain ED1a): cysG, Siroheme synthase (B7N1F1; by sequence model)
- Escherichia coli O9:H4 (strain HS): cysG, Siroheme synthase (A8A5H5; by sequence model)
- Escherichia fergusonii (strain ATCC 35469 / DSM 13698 / CCUG 18766 / IAM 14443 / JCM 21226 / LMG 7866 / NBRC 102419 / NCTC 12128 / CDC 0568-73): cysG, Siroheme synthase (B7LS75; by sequence model)
- Gluconacetobacter diazotrophicus (strain ATCC 49037 / DSM 5601 / CCUG 37298 / CIP 103539 / LMG 7603 / PAl5): cysG, Siroheme synthase (A9H259; by sequence model)
- Gluconobacter oxydans (strain 621H) (Gluconobacter suboxydans): cysG, Siroheme synthase (Q5FP95; by sequence model)
- Hahella chejuensis (strain KCTC 2396): cysG, Siroheme synthase (Q2SJB7; by sequence model)
- Halorhodospira halophila (strain DSM 244 / SL1) (Ectothiorhodospira halophila (strain DSM 244 / SL1)): cysG1, Siroheme synthase 1 (A1WWP8; by sequence model); cysG2, Siroheme synthase 2 (A1WYD5; by sequence model)
- Hydrogenovibrio crunogenus (strain DSM 25203 / XCL-2) (Thiomicrospira crunogena): cysG, Siroheme synthase (Q31GG8; by sequence model)
- Klebsiella pneumoniae subsp. pneumoniae (strain ATCC 700721 / MGH 78578): cysG1, Siroheme synthase 1 (A6TD45; by sequence model); cysG2, Siroheme synthase 2 (A6TF07; by sequence model)
- Mannheimia succiniciproducens (strain KCTC 0769BP / MBEL55E): cysG, Siroheme synthase (Q65T49; by sequence model)
- Methylobacillus flagellatus (strain ATCC 51484 / DSM 6875 / VKM B-1610 / KT): cysG, Siroheme synthase (Q1H3L5; by sequence model)
- Methylococcus capsulatus (strain ATCC 33009 / NCIMB 11132 / Bath): cysG, Siroheme synthase (Q606C9; by sequence model)
- Neisseria meningitidis serogroup A / serotype 4A (strain DSM 15465 / Z2491): cysG, Siroheme synthase (P57001; by sequence model)
- Neisseria meningitidis serogroup B (strain ATCC BAA-335 / MC58): cysG, Siroheme synthase (P95370; by sequence model)
- Neisseria meningitidis serogroup C (strain 053442): cysG, Siroheme synthase (A9LZ77; by sequence model)
- Neisseria meningitidis serogroup C / serotype 2a (strain ATCC 700532 / DSM 15464 / FAM18): cysG, Siroheme synthase (A1KU10; by sequence model)
- Nitrosococcus oceani (strain ATCC 19707 / BCRC 17464 / JCM 30415 / NCIMB 11848 / C-107): cysG, Siroheme synthase (Q3JCS0; by sequence model)
- Nitrosomonas europaea (strain ATCC 19718 / CIP 103999 / KCTC 2705 / NBRC 14298): cysG, Siroheme synthase (Q820Q4; by sequence model)
- Nitrosomonas eutropha (strain DSM 101675 / C91 / Nm57): cysG, Siroheme synthase (Q0AHC1; by sequence model)
- Nitrosospira multiformis (strain ATCC 25196 / NCIMB 11849 / C 71): cysG, Siroheme synthase (Q2Y6L7; by sequence model)
- Pectobacterium atrosepticum (strain SCRI 1043 / ATCC BAA-672) (Erwinia carotovora subsp. atroseptica): cysG2, Siroheme synthase 2 (Q6CZS0; by sequence model); cysG1, Siroheme synthase 1 (Q6D1A4; by sequence model)
- Photobacterium profundum (strain SS9): cysG, Siroheme synthase (Q6LM67; by sequence model)
- Photorhabdus laumondii subsp. laumondii (strain DSM 15139 / CIP 105565 / TT01) (Photorhabdus luminescens subsp. laumondii): cysG, Siroheme synthase (Q7N8L2; by sequence model)
- Priestia megaterium (Bacillus megaterium): sirB, Sirohydrochlorin ferrochelatase (P61817)
- Pseudoalteromonas atlantica (strain T6c / ATCC BAA-1087): cysG, Siroheme synthase (Q15YU1; by sequence model)
- Pseudoalteromonas translucida (strain TAC 125): cysG, Siroheme synthase (Q3ILQ9; by sequence model)
- Pseudomonas aeruginosa (strain ATCC 15692 / DSM 22644 / CIP 104116 / JCM 14847 / LMG 12228 / 1C / PRS 101 / PAO1): cysG, Siroheme synthase (Q9I0M7; by sequence model)
- Pseudomonas aeruginosa (strain LESB58): cysG, Siroheme synthase (B7UW11; by sequence model)
- Pseudomonas aeruginosa (strain UCBPP-PA14): cysG, Siroheme synthase (Q02NA3; by sequence model)
- Pseudomonas entomophila (strain DSM 28517 / CCUG 61470 / CECT 7985 / L48): cysG, Siroheme synthase (Q1IBC9; by sequence model)
- Pseudomonas fluorescens (strain ATCC BAA-477 / NRRL B-23932 / Pf-5): cysG, Siroheme synthase (Q4K9V8; by sequence model)
- Pseudomonas fluorescens (strain Pf0-1): cysG, Siroheme synthase (Q3KA85; by sequence model)
- Pseudomonas fluorescens (strain SBW25): cysG, Siroheme synthase (C3JY53; by sequence model)
- Pseudomonas paraeruginosa (strain DSM 24068 / PA7) (Pseudomonas aeruginosa (strain PA7)): cysG, Siroheme synthase (A6V4H6; by sequence model)
- Pseudomonas putida (strain ATCC 47054 / DSM 6125 / CFBP 8728 / NCIMB 11950 / KT2440): cysG, Siroheme synthase (Q88FT3; by sequence model)
- Pseudomonas putida (strain ATCC 700007 / DSM 6899 / JCM 31910 / BCRC 17059 / LMG 24140 / F1): cysG, Siroheme synthase (A5W1H7; by sequence model)
- Pseudomonas putida (strain W619): cysG, Siroheme synthase (B1JBD9; by sequence model)
- Pseudomonas savastanoi pv. phaseolicola (strain 1448A / Race 6) (Pseudomonas syringae pv. phaseolicola (strain 1448A / Race 6)): cysG, Siroheme synthase (Q48H75; by sequence model)
- Pseudomonas syringae pv. syringae (strain B728a): cysG, Siroheme synthase (Q4ZRL6; by sequence model)
- Pseudomonas syringae pv. tomato (strain ATCC BAA-871 / DC3000): cysG, Siroheme synthase (Q87ZT0; by sequence model)
- Psychrobacter arcticus (strain DSM 17307 / VKM B-2377 / 273-4): cysG, Siroheme synthase (Q4FSU1; by sequence model)
- Psychrobacter cryohalolentis (strain ATCC BAA-1226 / DSM 17306 / VKM B-2378 / K5): cysG, Siroheme synthase (Q1QAX7; by sequence model)
- Psychrobacter sp. (strain PRwf-1): cysG, Siroheme synthase (A5WEG6; by sequence model)
- Psychromonas ingrahamii (strain DSM 17664 / CCUG 51855 / 37): cysG, Siroheme synthase (A1SRP9; by sequence model)
- Ruminiclostridium josui (Clostridium josui): hemA, Probable multifunctional siroheme biosynthesis protein HemA (Q59292)
- Ruthia magnifica subsp. Calyptogena magnifica: cysG, Siroheme synthase (A1AVU5; by sequence model)
- Saccharophagus degradans (strain 2-40 / ATCC 43961 / DSM 17024): cysG, Siroheme synthase (Q21K21; by sequence model)
- Salmonella agona (strain SL483): cysG, Siroheme synthase (B5F8J0; by sequence model)
- Salmonella arizonae (strain ATCC BAA-731 / CDC346-86 / RSK2980): cysG, Siroheme synthase (A9MME5; by sequence model)
- Salmonella choleraesuis (strain SC-B67): cysG, Siroheme synthase (Q57IZ5; by sequence model)
- Salmonella dublin (strain CT_02021853): cysG, Siroheme synthase (B5FJQ1; by sequence model)
- Salmonella enteritidis PT4 (strain P125109): cysG, Siroheme synthase (B5R2C7; by sequence model)
- Salmonella gallinarum (strain 287/91 / NCTC 13346): cysG, Siroheme synthase (B5R7N6; by sequence model)
- Salmonella heidelberg (strain SL476): cysG, Siroheme synthase (B4TKQ4; by sequence model)
- Salmonella newport (strain SL254): cysG, Siroheme synthase (B4SVI1; by sequence model)
- Salmonella paratyphi A (strain AKU_12601): cysG, Siroheme synthase (B5BH22; by sequence model)
- Salmonella paratyphi A (strain ATCC 9150 / SARB42): cysG, Siroheme synthase (Q5PLV8; by sequence model)
- Salmonella paratyphi B (strain ATCC BAA-1250 / SPB7): cysG, Siroheme synthase (A9MT45; by sequence model)
- Salmonella paratyphi C (strain RKS4594): cysG, Siroheme synthase (C0Q0F3; by sequence model)
- Salmonella schwarzengrund (strain CVM19633): cysG, Siroheme synthase (B4TY38; by sequence model)
- Salmonella typhi: cysG, Siroheme synthase (Q8Z201; by sequence model)
- Schizosaccharomyces pombe (strain 972 / ATCC 24843) (Fission yeast): met8, Siroheme biosynthesis protein met8 (O14172)
- Serratia proteamaculans (strain 568): cysG1, Siroheme synthase 1 (A8G9Y3; by sequence model); cysG2, Siroheme synthase 2 (A8GKQ1; by sequence model)
- Shigella boydii serotype 18 (strain CDC 3083-94 / BS512): cysG, Siroheme synthase (B2U3H4; by sequence model)
- Shigella boydii serotype 4 (strain Sb227): cysG, Siroheme synthase (Q31VS0; by sequence model)
- Shigella dysenteriae serotype 1 (strain Sd197): cysG, Siroheme synthase (Q32AZ8; by sequence model)
- Shigella flexneri: cysG, Siroheme synthase (Q83JB3; by sequence model)
- Shigella flexneri serotype 5b (strain 8401): cysG, Siroheme synthase (Q0SZU8; by sequence model)
- Shigella sonnei (strain Ss046): cysG, Siroheme synthase (Q3YWQ3; by sequence model)
- Sodalis glossinidius (strain morsitans): cysG, Siroheme synthase (Q2NVN0; by sequence model)
- Stutzerimonas stutzeri (strain A1501) (Pseudomonas stutzeri): cysG, Siroheme synthase (A4VLU6; by sequence model)
- Thioalkalivibrio sulfidiphilus (strain HL-EbGR7): cysG, Siroheme synthase (B8GUD3; by sequence model)
- Thiobacillus denitrificans (strain ATCC 25259 / T1): cysG, Siroheme synthase (Q3SG32; by sequence model)
- Tolumonas auensis (strain DSM 9187 / NBRC 110442 / TA 4): cysG, Siroheme synthase (C4LAG5; by sequence model)
- Vesicomyosocius okutanii subsp. Calyptogena okutanii (strain HA): cysG, Siroheme synthase (A5CXE4; by sequence model)
- Xylella fastidiosa (strain 9a5c): cysG, Siroheme synthase (Q9PF46; by sequence model)
- Xylella fastidiosa (strain M12): cysG, Siroheme synthase (B0U4X0; by sequence model)
- Xylella fastidiosa (strain M23): cysG, Siroheme synthase (B2I985; by sequence model)
- Xylella fastidiosa (strain Temecula1 / ATCC 700964): cysG, Siroheme synthase (Q87AI5; by sequence model)
- Yersinia enterocolitica serotype O:8 / biotype 1B (strain NCTC 13174 / 8081): cysG1, Siroheme synthase 1 (A1JJS8; by sequence model); cysG2, Siroheme synthase 2 (A1JSB7; by sequence model)
- Yersinia pestis: cysG, Siroheme synthase (Q74Y23; by sequence model)
- Yersinia pestis (strain Pestoides F): cysG1, Siroheme synthase 1 (A4TGU8; by sequence model); cysG2, Siroheme synthase 2 (A4TPZ1; by sequence model)
- Yersinia pestis bv. Antiqua (strain Antiqua): cysG, Siroheme synthase (Q1C2P9; by sequence model)
- Yersinia pestis bv. Antiqua (strain Nepal516): cysG2, Siroheme synthase 2 (Q1CCP6; by sequence model); cysG1, Siroheme synthase 1 (Q1CLS2; by sequence model)
- Yersinia pseudotuberculosis serotype I (strain IP32953): cysG2, Siroheme synthase 2 (Q664M6; by sequence model); cysG1, Siroheme synthase 1 (Q66EC9; by sequence model)
- Yersinia pseudotuberculosis serotype O:1b (strain IP 31758): cysG1, Siroheme synthase 1 (A7FLY4; by sequence model); cysG2, Siroheme synthase 2 (A7FNS9; by sequence model)
- Zymomonas mobilis subsp. mobilis (strain ATCC 31821 / ZM4 / CP4): cysG, Siroheme synthase (Q5NRM4; by sequence model)

Literature: PMID:12195810, PMID:11980703
